EC 2.7.11.13: protein kinase C (BRENDA) (part 2 of 10)
Substrates and products in Homo sapiens: ATP + transient receptor potential protein vanilloid 1 -> ADP + phosphorylated transient receptor potential protein vanilloid 1 [Peng 2010]; ATP + insulin receptor substrate-1 -> ADP + phosphorylated insulin receptor substrate-1 [Conner 2010]; quaporin 1 can be trafficked to and from the plasma membrane in response to altered tonicity in a PKC- and microtubule-dependent manner [Conner 2010]; ATP + extracellular signal-related kinase -> ADP + phosphorylated extracellular signal-related kinase [Martin 2010]; ATP + Akt -> ADP + phosphorylated Akt (PKCalpha inhibits Akt activity that is necessary for proper ubiquitin-specific protease 8 expression) [Cai 2010]; ATP + myristoylated alanine-rich C kinase substrate -> ADP + phosphorylated myristoylated alanine-rich C kinase substrate (a major PKC substrate) [Cai 2010]; PKCalpha modulates the levels of ubiquitinated epidermal growth factor receptor through Akt and ubiquitin-specific protease 8, PKCalpha is necessary for diacylglycerol kinase delta to modulate ubiquitin-specific protease 8 levels [Cai 2010]; ATP + vascular endothelial growth factor receptor 2 -> ADP + phosphorylated vascular endothelial growth factor receptor 2 (phosphorylation at Ser1188 and Ser 1191) [Bruns 2010]; alphatomega peptide + ATP -> ADP + phosphorylated-alphatomega peptide (an improved PKCalpha-responsive polyion complex (PIC) to measure PKCalpha activity is reported. The polycation molecule is the poly(amidoamine) (PAMAM) dendrimer modified with both cationic PKCalpha-specific peptide substrates (alphatomega, FKKQGSFAKKK-NH2) and near infrared (NIR) fluorophores (Cy5.5), and the polyanion molecule is the quencher (BHQ-3)-modified chondroitin sulfate) [Toita 2012]; Rab11 + ATP -> ADP + phosphorylated Rab11 (Rab11 is differentially phosphorylated in vitro by several purified PKC isoenzymes. Ser 177 is identified as the single PKC-phosphorylated residue in Rab11) [Pavarotti 2012]; ATP + a protein -> ADP + a phosphoprotein [Lee 2011]; ATP + Galpha-interacting, vesicle-associated protein -> ADP + phosphorylated-Galpha-interacting, vesicle-associated protein (PKCtheta, down-regulates Galpha-interacting, vesicle-associated protein (GIV's) guanine exchange factor, GEF function by phosphorylating Ser-1689 located within GIV's GEF motif. PKCtheta specifically binds and phosphorylates GIV at S1689, and this phosphoevent abolishes GIV's ability to bind and activate trimeric G proteins Galphai) [Lopez-Sanchez 2013]
Substrates and products in Homo sapiens: ATP + CREB1 protein -> ADP + phosphorylated CREB1 protein [Van Wandelen 2013]; ATP + KPCB protein -> ADP + phosphorylated KPCB protein [Van Wandelen 2013]; ATP + myristoylated alanine-rich C-kinase (152-164) -> ADP + phosphorylated myristoylated alanine-rich C-kinase (152-164) [Van Wandelen 2013]; ATP + AAKIQASFRGHMARKK -> ADP + AAKIQApSFRGHMARKK [Lee 2016]; ATP + ADKRRSVRIGA -> ADP + ADKRRpSVRIGA [Sommese 2016]; ATP + ARKRERTYSFGHHA -> ADP + ARKRERTYpSFGHHA [Sommese 2016]; ATP + ASQKRPSQRH -> ADP + ASQKRPpSQRH [Sommese 2016]; ATP + FAFKKSFKLAG -> ADP + FAFKKpSFKLAG [Sommese 2016]; ATP + FKLKRKGSFKKFA -> ADP + FKLKRKGpSFKKFA [Sommese 2016]; ATP + IVRKATLRRLL -> ADP + IVRKApTLRRLL [Sommese 2016]; ATP + KFKRPTLRRVR -> ADP + KFKRPpTLRRVR [Sommese 2016]; ATP + KKKRFSFKKAF -> ADP + KKKRFpSFKKAF [Sommese 2016]; ATP + KLAGFSFKKNK -> ADP + KLAGFpSFKKNK [Sommese 2016]; ATP + LLRMFSFKAPA -> ADP + LLRMFpSFKAPA [Sommese 2016]; ATP + NRFARKGSLRQKNV -> ADP + NRFARKGpSLRQKNV [Sommese 2016]; ATP + RRFKRQGSFFYFF -> ADP + RRFKRQGpSFFYFF [Sommese 2016]; ATP + RRRRSIIFI -> ADP + RRRRpSIIFI [Sommese 2016]; ATP + RVVGGSLRGAQ -> ADP + RVVGGpSLRGAQ [Sommese 2016]; ATP + casein kinase 1delta -> ADP + phosphorylated casein kinase 1delta (the enzyme phosphorylates the kinase domain of casein kinase 1delta at Ser53, Thr176, and Ser181) [Meng 2019a]; ATP + casein kinase 1delta -> ADP + phosphorylated casein kinase 1delta (mutations T161A, T174A, and T176A in casein kinase 1delta (CK1delta) all result in reduced phosphorylation by PKCalpha. Most significant effects are visible for GST-CK1delta98-178,T161A and GST-CK1delta98-178,T176A with about 55% and 46% reduction compared to wild type, whereas phosphorylation of GST-CK1delta98-178,T174A is only slightly reduced. Mutation S181A in GST-CK1delta178-227,S181A reduces phosphorylation by PKCalpha by 74%, while for S191A in GST-CK1delta178-227,S191A (FP1552) only a minor reduction can be observed. GST-CK1delta227-304,S298A show no clear reduction of PKCalpha-mediated phosphate incorporation) [Meng 2019b]
Cofactors in Homo sapiens: ATP [Kemp 1991, Meyer 2005, Bain 2003, Crosby 2003, Chen 2004, Uchino 2004, Ranganathan 2004, Spitaler 2004, Grodsky 2006, Los 2007, Abeywickrama 2006, Alvarez-Arias 2007, Bowley 2007, Sampson 2006, Peng 2010, Conner 2010, Freitas 2010, Martin 2010, Cai 2010, Bruns 2010]; ATP (preferred by the wild-type PKCalpha) [Abeyweera 2007]; N6-phenyl-ATP (preferred by PKCalpha mutant M417A to phosphorylate peptide and protein substrates, no activity with the wild-type PKCalpha) [Abeyweera 2007]
Metals and ions in Homo sapiens: Mg2+ [Kemp 1991, Crosby 2003, Grodsky 2006, Abeyweera 2007, Los 2007, Abeywickrama 2006, Bowley 2007]; Ca2+ (activity is independent of Ca2+) [Kochs 1993]; presence of only one cysteine-rich, zinc finger-like domain, absence of an apparent Ca(2+)-binding region [Selbie 1993]; Ca2+ (required, second messenger involved in PKC regulation, some isozymes are Ca2+-independent) [Violin 2003]; Mn2+ [Crosby 2003]; Ca2+ (dependent on, depends on the isozyme, e.g. isozyme betaII and gamma are dependent on Ca2+, while isozyme delta is not) [Uchino 2004]; Ca2+ (binds to C2 domain of PKC, regulatory fucntion for isozymes alpha, betaI, betaII, and gamma, overview) [Spitaler 2004]; Ca2+ [Grodsky 2006, Abeyweera 2007, Abeywickrama 2006]; Ca2+ (activates) [Alvarez-Arias 2007]; Ca2+ (activation mechanism) [Sampson 2006]; Zn2+ (PKC contains zinc finger structures that are important for its enzymatic activity) [Freitas 2010]; Cd2+ (cell exposure to 0.020 mM cadmium for 24 h results in PKC activation) [Martin 2010]; Zn2+ (activates) [Ninsontia 2017]; Mg2+ (10 mM used in assay conditions) [Meng 2019a, Lee 2017]
Activators (+) in Homo sapiens: gastrin (physiological activator of PKD2 in human AGS-B cells stably transfected with the CCK(B)/gastrin receptor) [Sturany 2001]; arachidonic acid (alone or a combination of gamma-linolenic acid and phosphatidylserine slightly enhances PKC zeta activity) [Kochs 1993]; arachidonic acid (slightly enhances PKC zeta activity) [Kochs 1993]; diacylglycerol (plus phosphatidylserine, activates) [Kochs 1993]; gamma-linolenic acid (a combination of gamma-linolenic acid and phosphatidylserine slightly enhances PKC zeta activity) [Kochs 1993]; cannot be activated by phorbol ester treatment of NIH 3T3 cells or insect cells, overexpressing the respective PKC isoenzyme [Kochs 1993]; phosphatidylserine (plus diacylglycerol, activates) [Kochs 1993]; phosphatidylserine (a combination of gamma-linolenic acid and phosphatidylserine slightly enhances PKC zeta activity) [Kochs 1993]; Phorbol esters (bind to and stimulate the kinase activity of PKC-L) [Bacher 1991]; diacylglycerol (dependent upon phosphatidylserine or diacylglycerol for maximal activation) [Aris 1993]; phosphatidylserine (dependent upon phosphatidylserine or diacylglycerol for maximal activation) [Aris 1993]; phorbol 12-myristate 13-acetate [Meyer 2005, Nozawa 2004, Spitaler 2004, Deyev 2010, Bruns 2010]; kenpaullone (20% activation of PKCalpha at 0.01 mM) [Bain 2003]; diacylglycerol (required, second messenger involved in PKC regulation) [Violin 2003]; 4beta-phorbol 12-myristate 13-acetate (activates PKCalpha-mediated activation of phospholipase D) [Chen 2004]; PKC activation is influenced by intracellular Ca2+ concentration and activity of the metabotropic glutamate receptor 5 [Uchino 2004]; phorbol 12-myristate 13-acetate (i.e. PMA) [Becker 2004]; Helicobacter pylori activates the enzyme in gastric epithelial cells [Nozawa 2004]; diacylglycerol (binds to C1 domain of PKC, regulatory function for isozymes alpha, betaI, betaII, gamma, delta, epsilon, eta, and theta, overview) [Spitaler 2004]; activation mechanism of isozymes, overview [Spitaler 2004]; phorbol 12,13-dibutyrate [Spitaler 2004]; Phospholipids (regulatory function for isozymes alpha, betaI, betaII, gamma, delta, epsilon, eta, and theta) [Spitaler 2004]; 1,2-dioleoyl-sn-glycerol (activates) [Grodsky 2006]; 12-O-Tetradecanoylphorbol 13-acetate (activates) [Grodsky 2006]; 12-O-Tetradecanoylphorbol 13-acetate (activates PKCalpha isozyme about 1.6fold) [Los 2007]; no activation by 4alpha-phorbol-12,13-didecanoate [Los 2007]
Activators (+) in Homo sapiens: 12-O-Tetradecanoylphorbol 13-acetate [Chwae 2007, Alvarez-Arias 2007]; 1,2-diacyl-sn-glycerol [Alvarez-Arias 2007]; phosphatidylserine [Alvarez-Arias 2007]; no activation by 4alpha-phorbol 12-myristate 13-acetate [Bowley 2007]; phorbol 12-myristate 13-acetate (i.e. PMA, inhibits IKCa channels) [Bowley 2007]; fatty acids (activation mechanism) [Sampson 2006]; Insulin (activates PKC isozymes alpha, betaII, delta, and zeta in several cell types, activation mechanism) [Sampson 2006]; phosphatidylserine (activation mechanism) [Sampson 2006]; 12-O-Tetradecanoylphorbol 13-acetate (activates PKC isozymes) [Cerda 2006]; 12-O-Tetradecanoylphorbol 13-acetate (modeling of complex formation with PKCgamma, competes with hypericin for binding to the regulatory domain of PKC) [Kocanova 2006]; hypericin (competes with 12-O-tetradecanoylphorbol 13-acetate for binding to the regulatory domain of PKC, localization of PKC isozymes alpha, delta, and gamma, high affinty binding and interaction witht he C1B domain of PKC, molecular modeling) [Kocanova 2006]; PKC isozymes are activated in gamma-ray-irradiated cells and bystander cells [Baskar 2008]; phorbol 12-myristate 13-acetate (100 nM) [Caunt 2008]; the activation of PKCalpha isoform leads to increased N1 secretion via the phosphorylation and activation of ADAM17, a process that likely accounts for M1/M3 muscarinic receptors-mediated control of N1 production (the cellular prion protein is physiologically cleaved in the middle of its 106-126 putative toxic core, at the 111/112 peptidyl bond, thus generating an amino-terminal fragment referred to as N1) [Alfa Cisse 2008]; the activation of PKCdelta isoform leads to increased N1 secretion via the phosphorylation and activation of ADAM17, a process that likely accounts for M1/M3 muscarinic receptors-mediated control of N1 production (the cellular prion protein is physiologically cleaved in the middle of its 106-126 putative toxic core, at the 111/112 peptidyl bond, thus generating an amino-terminal fragment referred to as N1) [Alfa Cisse 2008]; the activation of PKCepsilon isoform leads to increased N1 secretion via the phosphorylation and activation of ADAM17, a process that likely accounts for M1/M3 muscarinic receptors-mediated control of N1 production (the cellular prion protein is physiologically cleaved in the middle of its 106-126 putative toxic core, at the 111/112 peptidyl bond, thus generating an amino-terminal fragment referred to as N1) [Alfa Cisse 2008]
Activators (+) in Homo sapiens: phorbol-ester-12-13-dibutyrate [Alfa Cisse 2008]; not activated by 4alpha-phorbol [Chahine 2008]; phorbol 12-myristate 13-acetate (10 nM) [Chahine 2008]; phorbol 12-myristate 13-acetate (activates PKC-mediated phosphorylation of transient receptor potential protein vanilloid 4 at Ser824) [Peng 2010]; ionomycin [Deyev 2010]; 12-O-tetradecanoylphorbol-13-acetate [Jokinen 2010]; after binding to alpha2beta1 integrin, human echovirus 1 activates PKCalpha, independent on the E336-mediated conformational changes in alpha2beta1 [Jokinen 2010]; 4beta-phorbol 12-myristate 13-acetate [Martin 2010]; PKC activation can inhibit zinc transporter ZIP8 activity [Martin 2010]; diacylglycerol [Cai 2010]; CSF-1 (CSF-1 increases PKCgamma Thr 410 phosphorylation and kinase activity in 32D.R cells) [Lee 2011]; A23187 [Ninsontia 2017]
Inhibitors (-) in Homo sapiens: FTRKRQRAMRRVHQ (autoregulatory pseudosubstrate sequence, residues 24-40, lung enzyme) [Kemp 1991]; synthesis of peptides behaving as pseudosubstrates, determination of inhibitory potential [Kemp 1991]; Tween 80 (inhibits the enzyme at high concentration) [Kemp 1991]; insensitive to PKC inhibitors known to interfere either with the regulatory or the catalytic domain [Kochs 1993]; alsterpaullone (7% inhibition of PKCalpha at 0.01 mM) [Bain 2003]; indirubin-3'-monoxime (32% inhibition of PKCalpha at 0.01 mM) [Bain 2003]; no inhibition of PKCalpha by roscovitine, and purvalanol [Bain 2003]; no inhibition of PKCdelta by bisindolylmaleimide I [Crosby 2003]; rottlerin (inhibits PKCdelta, but does not block its translocation) [Crosby 2003]; bisindolylmaleimide (strong inhibition of PKCalpha) [Chen 2004]; GΓΆ 6976 (slight inhibition of PKCalpha) [Chen 2004]; Ro-31-8220 (strong inhibition of PKCalpha) [Chen 2004]; rottlerin (slight inhibition of PKCalpha) [Chen 2004]; 2-methyl-6-(phenylethynyl)-pyridine (complete inhibition of PKCgamma oscillation at 0.05 mM) [Uchino 2004]; arachidonoyl fluoromethylketone (inhibition of PKCgamma oscillation at 0.1 mM) [Uchino 2004]; bromoerol lactone (slight inhibition of PKCgamma oscillation at 0.1 mM) [Uchino 2004]; compound 48/80 (complete inhibition of PKCgamma oscillation at 0.1 mM) [Uchino 2004]; cytochalasine D (inhibition of PKCgamma oscillation at 0.01 mM) [Uchino 2004]; ethanol (0.03%, inhibition of PKCgamma oscillation at 0.1 mM) [Uchino 2004]; no inhibition of PKCgamma oscillation by EGTA, aristolochic acid, and colchicine [Uchino 2004]; thapsigargin (complete inhibition of PKCgamma oscillation at 0.005 mM) [Uchino 2004]; K-252a (strong inhibition) [Ranganathan 2004]; no inhibition by genistein and H-89 [Ranganathan 2004]; staurosporine (strong inhibition) [Ranganathan 2004]; calphostin C (PKC-specific inhibitor) [Nozawa 2004]; GF109203X (PKC-specific inhibitor) [Nozawa 2004]; bisindolylmaleimide derivatives [Spitaler 2004]; rottlerin (inhibits PKCdelta) [Spitaler 2004]; staurosporine (PKC inhibitory alkaloid isolated from the bacterium Lentzea albida, formerly Streptomyces staurosporeus) [Spitaler 2004]; AVGPRPQT [Budas 2007]; CRLVLASC (targets isozyme PKCgamma, blocks formalin-induced pain response) [Budas 2007]; EAVSLKPT (targets isozyme PKCepsilon, reverses psi epsilonRACK-mediated protection, and decreases formalin-induced pain response) [Budas 2007]; FLLDPY [Budas 2007]; FNGLLKIKI (protects from cardiac ischaemic injury) [Budas 2007]
Inhibitors (-) in Homo sapiens: HDAPIGYD (protects from cardiac ischaemic injury, from graft coronary artery disease, and activates potassium current, inhibits sodium current) [Budas 2007]; KGDYEKILVALCGGN (targets isozyme PKCbeta) [Budas 2007]; KLFIMNL (targets isozyme PKCbetaI, inhibits cardiomyocyte hypertrophy) [Budas 2007]; KQKTKTIK T (targets isozyme PKCbeta) [Budas 2007]; LEPEGK [Budas 2007]; MDPNGLSDPYVKL (targets isozyme PKCbeta, blocks Ca2+ current) [Budas 2007]; peptides derived from the PKC-cognate proteins are useful competitive inhibitors of PKC signalling, inhibitory peptide inhibit enzyme activity and/or enzyme translocation, physiological effects, overview [Budas 2007]; MRAAEDPM (increased injury from cardiac ischaemia) [Budas 2007]; NGRKI [Budas 2007]; PAWHD [Budas 2007]; PYIALNVD [Budas 2007]; QEVIRNN (targets isozyme PKCbetaII, inhibits cardiomyocyte hypertrophy and activates potassium channels) [Budas 2007]; RACK1 peptide I homologue [Budas 2007]; SFNSYELGSL (targets isozyme PKCdelta, protects from cardiac ischaemic injury, from cerebral injury, from graft coronary artery disease, and increases fibroblast proliferation) [Budas 2007]; SIKIWD (targets isozyme PKCbeta) [Budas 2007]; SIYRRGARRWRKLYRAN (targets isozyme PKCzeta, which leads to inhibition of fibroblast proliferation) [Budas 2007]; SLNPEWNE (targets isozyme PKCbeta) [Budas 2007]; SRIGQ [Budas 2007]; 3-(1-(3-(dimethylamino)propyl)-2-methyl-1H-indol-3-yl)-4-(2-methyl-1H-indol-3-yl)-1H-pyrrole-2,5-dione (a bisindolylmaleimide analogue of BIM-1 inhibitor) [Grodsky 2006]; 1,1'-(1,10-decanediyl)bis[1-amino isoquinolinium] diiodide [Abeywickrama 2006]; 1,1'-(1,10-decanediyl)bis[2-amino-1-methylbenzimidazolium] diiodide [Abeywickrama 2006]; 1,1'-(1,10-decanediyl)bis[2-methylbenzothiazolium] diiodide [Abeywickrama 2006]; 1,1'-(1,10-decanediyl)bis[2-methylbenzoxazolium] diiodide [Abeywickrama 2006]; 1,1'-(1,10-decanediyl)bis[2-methylquinolinium] diiodide [Abeywickrama 2006]; 1,1'-(1,10-decanediyl)bis[4-amino-2-methyl quinolinium] diiodide [Abeywickrama 2006]; 1,1'-(1,10-decanediyl)bis[4-aminoquinolinium] diiodide [Abeywickrama 2006]; 1,1'-(1,10-decanediyl)bis[4-N,N,dimethylaminoquinolinium] diiodide [Abeywickrama 2006]; 1,1'-(1,10-decanediyl)bis[quinolinium] diiodide [Abeywickrama 2006]; 1,1'-decane-1,10-diylbis(4-aminopyridinium) diiodide [Abeywickrama 2006]; 1,1'-decane-1,10-diylbis[4-(dimethylamino)pyridinium] [Abeywickrama 2006]; 1,6-bis[N-(1-methylquinolinium-2-methyl)amino]-hexane diiodide [Abeywickrama 2006]
Inhibitors (-) in Homo sapiens: 4-amino-1,2-dimethylquinolinium [Abeywickrama 2006]; 4-amino-1-decyl-2-methylquinolinium iodide [Abeywickrama 2006]; inhibition of PKC by dequalinium analogues of bis-quaternary dequalinium salts, structure-activity studies on head group variations, overview, Mulliken charges on N1 of the model compounds used for correlation, overview [Abeywickrama 2006]; N,N,N,N',N',N'-hexaethyldecane-1,10-diaminium [Abeywickrama 2006]; N-cyclohexa-1,3-dien-1-yl-N,N,N',N',N'-pentaphenyldecane-1,10-diaminium [Abeywickrama 2006]; propidiumiodide [Abeywickrama 2006]; safranine O [Abeywickrama 2006]; GΓΆ6976 [Bowley 2007]; CG53353 (inhibitor of isozyme PKCbetaII) [Sampson 2006]; enzastaurin (oral serine/threonine kinase inhibitor) [Oh 2008]; GF109203X (inhibits all PKC isozymes, except PKCmu) [Alfa Cisse 2008]; isozyme PKCalpha is not inhibited by H-89 and rottlerin [Kang 2008]; Ro-31-7549 (specific inhibitor for isozyme PKCalpha) [Kang 2008]; myr-PKC 19-27 (specific protein kinase C inhibitor) [Conner 2010]; 3-[1-[3-(dimethylamino)propyl]-5-methoxy-1H-indol-3-yl]-4-(1H-indol-3-yl)-1H-pyrrole-2,5-dione (Go6983, PKC-specific inhibitor, complete inhibition at 500 nM) [Freitas 2010]; GF 109203X (broad-spectrum PKC inhibitor) [Martin 2010]; GF 109203X [Oyesanya 2010]; Ro-31-8425 [Toita 2012]; 2,7,11-triamino-3,6,13-trihydroxy-5-methyl-6,7,8,9,15,16-hexahydro-5H,14H-5,9-epoxy-4b,9a,15-triazadibenzo[b,h]cyclonona[1,2,3,4-jkl]cyclopenta[e]-as-indacen-14-one [Vijayakumar 2012]; 2,7,11-triamino-3,6-dihydroxy-5-methyl-6,7,8,9,15,16-hexahydro-5H,14H-5,9-epoxy-4b,9a,15-triazadibenzo[b,h]cyclonona[1,2,3,4-jkl]cyclopenta[e]-as-indacen-14-one [Vijayakumar 2012]; 2,7-diamino-3,6,13-trihydroxy-5-methyl-6,7,8,9,15,16-hexahydro-5H,14H-5,9-epoxy-4b,9a,15-triazadibenzo[b,h]cyclonona[1,2,3,4-jkl]cyclopenta[e]-as-indacen-14-one [Vijayakumar 2012]; 2,7-diamino-3,6-dihydroxy-5-methyl-6,7,8,9,15,16-hexahydro-5H,14H-5,9-epoxy-4b,9a,15-triazadibenzo[b,h]cyclonona[1,2,3,4-jkl]cyclopenta[e]-as-indacen-14-one [Vijayakumar 2012]; N-(5'-([(3S,8aS)-3-methylhexahydropyrrolo[1,2-a]pyrazin-2(1H)-yl]carbonyl)-4',5'-dihydro-1'H-spiro[cyclopropane-1,6'-pyrrolo[3,4-c]pyrazol]-3'-yl)pyridine-2-carboxamide [Li 2011]; N-(5-([(2S)-2-benzyl-4-methylpiperazin-1-yl]carbonyl)-6,6-dimethyl-1,4,5,6-tetrahydropyrrolo[3,4-c]pyrazol-3-yl)-3-phenoxybenzamide [Li 2011]; N-(5-([(2S)-2-benzyl-4-methylpiperazin-1-yl]carbonyl)-6,6-dimethyl-1,4,5,6-tetrahydropyrrolo[3,4-c]pyrazol-3-yl)benzamide [Li 2011]; N-(5-([(3S,7S,8aS)-7-fluoro-3-methylhexahydropyrrolo[1,2-a]pyrazin-2(1H)-yl]carbonyl)-6,6-dimethyl-1,4,5,6-tetrahydropyrrolo[3,4-c]pyrazol-3-yl)pyridine-2-carboxamide [Li 2011]
Inhibitors (-) in Homo sapiens: N-(5-([(3S,8aS)-3-ethylhexahydropyrrolo[1,2-a]pyrazin-2(1H)-yl]carbonyl)-6,6-dimethyl-1,4,5,6-tetrahydropyrrolo[3,4-c]pyrazol-3-yl)pyridine-2-carboxamide [Li 2011]; N-(5-([(3S,8aS)-7,7-difluoro-3-methylhexahydropyrrolo[1,2-a]pyrazin-2(1H)-yl]carbonyl)-6,6-dimethyl-1,4,5,6-tetrahydropyrrolo[3,4-c]pyrazol-3-yl)pyridine-2-carboxamide [Li 2011]; N-(5-([(8aS)-3,3-dimethylhexahydropyrrolo[1,2-a]pyrazin-2(1H)-yl]carbonyl)-6,6-dimethyl-1,4,5,6-tetrahydropyrrolo[3,4-c]pyrazol-3-yl)pyridine-2-carboxamide [Li 2011]; N-(6,6-dimethyl-5-([(3R,8aR)-3-methylhexahydropyrrolo[1,2-a]pyrazin-2(1H)-yl]carbonyl)-1,4,5,6-tetrahydropyrrolo[3,4-c]pyrazol-3-yl)pyridine-2-carboxamide (0.001 mM, 13% inhibition) [Li 2011]; N-(6,6-dimethyl-5-([(3R,8aS)-3-methylhexahydropyrrolo[1,2-a]pyrazin-2(1H)-yl]carbonyl)-1,4,5,6-tetrahydropyrrolo[3,4-c]pyrazol-3-yl)pyridine-2-carboxamide (0.001 mM, 24% inhibition) [Li 2011]; N-(6,6-dimethyl-5-([(3S,8aR)-3-methylhexahydropyrrolo[1,2-a]pyrazin-2(1H)-yl]carbonyl)-1,4,5,6-tetrahydropyrrolo[3,4-c]pyrazol-3-yl)pyridine-2-carboxamide [Li 2011]; N-(6,6-dimethyl-5-([(3S,8aS)-3-methylhexahydropyrrolo[1,2-a]pyrazin-2(1H)-yl]carbonyl)-1,4,5,6-tetrahydropyrrolo[3,4-c]pyrazol-3-yl)pyridine-2-carboxamide [Li 2011]; N-(6,6-dimethyl-5-[(4-methylpiperazin-1-yl)carbonyl]-1,4,5,6-tetrahydropyrrolo[3,4-c]pyrazol-3-yl)benzamide [Li 2011]; N-(6-ethyl-6-methyl-5-([(3S,8aS)-3-methylhexahydropyrrolo[1,2-a]pyrazin-2(1H)-yl]carbonyl)-1,4,5,6-tetrahydropyrrolo[3,4-c]pyrazol-3-yl)pyridine-2-carboxamide [Li 2011]; N-[5-(hexahydropyrrolo[1,2-a]pyrazin-2(1H)-ylcarbonyl)-6,6-dimethyl-1,4,5,6-tetrahydropyrrolo[3,4-c]pyrazol-3-yl]benzamide [Li 2011]; (2R)-N1-[3-(pyridin-4-yl)-2,6-naphthyridin-1-yl]propane-1,2-diamine [van Eis 2011]; 1-(1,4-diazepan-1-yl)-3-(pyridin-4-yl)-2,6-naphthyridine [van Eis 2011]; 1-(piperazin-1-yl)-3-(pyridin-4-yl)-2,6-naphthyridine [van Eis 2011]; 1-[3-(pyridin-4-yl)-2,6-naphthyridin-1-yl]piperidin-3-amine [van Eis 2011]; 2-([3-(pyridin-4-yl)-2,6-naphthyridin-1-yl]amino)ethanol [van Eis 2011]; 2-([3-(pyridin-4-yl)-2,6-naphthyridin-1-yl]oxy)ethanamine [van Eis 2011]; 2-methyl-N1-[3-(3-methylpyridin-4-yl)-2,6-naphthyridin-1-yl]propane-1,2-diamine [van Eis 2011]; 2-methyl-N1-[3-(pyridin-3-yl)-2,6-naphthyridin-1-yl]propane-1,2-diamine [van Eis 2011]; 2-methyl-N1-[3-(pyridin-4-yl)-2,6-naphthyridin-1-yl]propane-1,2-diamine [van Eis 2011]; 3-phenyl-N1-[3-(pyridin-4-yl)-2,6-naphthyridin-1-yl]propane-1,2-diamine [van Eis 2011]; 4-[3-(pyridin-4-yl)-2,6-naphthyridin-1-yl]piperazin-2-one [van Eis 2011]

References:
[Kemp 1991] Kemp, B.E.; Pearson, R.B.; House, M. Pseudosubstrate-based peptide inhibitors (1991), Methods Enzymol., 201, 287-304.
[Sturany 2001] Sturany, S.; Van Lint, J.; Muller, F.; Wilda, M.; Hameister, H.; Hocker, M.; Brey, A.; Gern, U.; Vandenheede, J.; Gress, T.; Adler, G.; Seufferlein, T. Molecular cloning and characterization of the human protein kinase D2. A novel member of the protein kinase D family of serine threonine kinases (2001), J. Biol. Chem., 276, 3310-3318.
[Kochs 1993] Kochs, G.; Hummel, R.; Meyer, D.; Hug, H.; Marme, D.; Sarre, T.F. Activation and substrate specificity of the human protein kinase C alpha and zeta isoenzymes (1993), Eur. J. Biochem., 216, 597-606.
[Bacher 1991] Bacher, N.; Zisman, Y.; Berent, E.; Livneh, E. Isolation and characterization of PKC-L, a new member of the protein kinase C-related gene family specifically expressed in lung, skin, and heart (1991), Mol. Cell. Biol., 11, 126-133.
[Selbie 1993] Selbie, L.A.; Schmitz-Peiffer, C.; Sheng, Y.; Biden, T.J. Molecular cloning and characterization of PKC iota, an atypical isoform of protein kinase C derived from insulin-secreting cells (1993), J. Biol. Chem., 268, 24296-24302.
[Aris 1993] Aris, J.P.; Basta, P.V.; Holmes, W.D.; Ballas, L.M.; Moomaw, C.; Rankl, N.B.; Blobel, G.; Loomis, C.R.; Burns, D.J. Molecular and biochemical characterization of a recombinant human PKC-delta family member (1993), Biochim. Biophys. Acta, 1174, 171-181.
[Meyer 2005] Meyer, M.C.; Kell, P.J.; Creer, M.H.; McHowat, J. Calcium-independent phospholipase A2 is regulated by a novel protein kinase C in human coronary artery endothelial cells (2005), Am. J. Physiol., 288, C475-482.
[Bain 2003] Bain, J.; McLauchlan, H.; Elliott, M.; Cohen, P. The specificities of protein kinase inhibitors: an update (2003), Biochem. J., 371, 199-204.
[Violin 2003] Violin, J.D.; Newton, A.C. Pathway illuminated: visualizing protein kinase C signaling (2003), IUBMB Life, 55, 653-660.
[Crosby 2003] Crosby, D.; Poole, A.W. Physical and functional interaction between protein kinase C delta and Fyn tyrosine kinase in human platelets (2003), J. Biol. Chem., 278, 24533-24541.
[Chen 2004] Chen, J.S.; Exton, J.H. Regulation of phospholipase D2 activity by protein kinase Calpha (2004), J. Biol. Chem., 279, 22076-22083.
[Uchino 2004] Uchino, M.; Sakai, N.; Kashiwagi, K.; Shirai, Y.; Shinohara, Y.; Hirose, K.; Iino, M.; Yamamura, T.; Saito, N. Isoform-specific phosphorylation of metabotropic glutamate receptor 5 by protein kinase C (PKC) blocks Ca2+ oscillation and oscillatory translocation of Ca2+-dependent PKC (2004), J. Biol. Chem., 279, 2254-2261.
[Becker 2004] Becker, K.P.; Hannun, Y.A. Isoenzyme-specific translocation of protein kinase C (PKC)betaII and not PKCbetaI to a juxtanuclear subset of recycling endosomes: involvement of phospholipase D (2004), J. Biol. Chem., 279, 28251-28256.
[Ranganathan 2004] Ranganathan, S.; Liu, C.X.; Migliorini, M.M.; Von Arnim, C.A.; Peltan, I.D.; Mikhailenko, I.; Hyman, B.T.; Strickland, D.K. Serine and threonine phosphorylation of the low density lipoprotein receptor-related protein by protein kinase Calpha regulates endocytosis and association with adaptor molecules (2004), J. Biol. Chem., 279, 40536-40544.
[Nozawa 2004] Nozawa, Y.; Nishihara, K.; Akizawa, Y.; Orimoto, N.; Nakano, M.; Uji, T.; Ajioka, H.; Kanda, A.; Matsuura, N.; Kiniwa, M. Protein kinase C activation by Helicobacter pylori in human gastric epithelial cells limits interleukin-8 production through suppression of extracellular signal-regulated kinase (2004), J. Pharmacol. Sci., 94, 233-239.
[Spitaler 2004] Spitaler, M.; Cantrell, D.A. Protein kinase C and beyond (2004), Nat. Immunol., 5, 785-790.
[Budas 2007] Budas, G.R.; Koyanagi, T.; Churchill, E.N.; Mochly-Rosen, D. Competitive inhibitors and allosteric activators of protein kinase C isoenzymes: a personal account and progress report on transferring academic discoveries to the clinic (2007), Biochem. Soc. Trans., 35, 1021-1026.
[Grodsky 2006] Grodsky, N.; Li, Y.; Bouzida, D.; Love, R.; Jensen, J.; Nodes, B.; Nonomiya, J.; Grant, S. Structure of the catalytic domain of human protein kinase C beta II complexed with a bisindolylmaleimide inhibitor (2006), Biochemistry, 45, 13970-13981.
[Abeyweera 2007] Abeyweera, T.P.; Rotenberg, S.A. Design and characterization of a traceable protein kinase Calpha (2007), Biochemistry, 46, 2364-2370.
[Los 2007] Los, A.P.; de Widt, J.; Topham, M.K.; van Blitterswijk, W.J.; Divecha, N. Protein kinase C inhibits binding of diacylglycerol kinase-zeta to the retinoblastoma protein (2007), Biochim. Biophys. Acta, 1773, 352-357.
[Abeywickrama 2006] Abeywickrama, C.; Rotenberg, S.A.; Baker, A.D. Inhibition of protein kinase C by dequalinium analogues: structure-activity studies on head group variations (2006), Bioorg. Med. Chem., 14, 7796-7803.
[Chwae 2007] Chwae, Y.J.; Lee, J.M.; Kim, E.J.; Lee, S.T.; Soh, J.W.; Kim, J. Activation-induced upregulation of inhibitory killer Ig-like receptors is regulated by protein kinase C (2007), Immunol. Cell Biol., 85, 220-228.
[Alvarez-Arias 2007] Alvarez-Arias, D.A.; Campbell, K.S. Protein kinase C regulates expression and function of inhibitory killer cell Ig-like receptors in NK cells (2007), J. Immunol., 179, 5281-5290.
[Bowley 2007] Bowley, K.A.; Linley, J.E.; Robins, G.G.; Kopanati, S.; Hunter, M.; Sandle, G.I. Role of protein kinase C in aldosterone-induced non-genomic inhibition of basolateral potassium channels in human colonic crypts (2007), J. Steroid Biochem. Mol. Biol., 104, 45-52.
[Sampson 2006] Sampson, S.R.; Cooper, D.R. Specific protein kinase C isoforms as transducers and modulators of insulin signaling (2006), Mol. Genet. Metab., 89, 32-47.
[Cerda 2006] Cerda, S.R.; Mustafi, R.; Little, H.; Cohen, G.; Khare, S.; Moore, C.; Majumder, P.; Bissonnette, M. Protein kinase C delta inhibits Caco-2 cell proliferation by selective changes in cell cycle and cell death regulators (2006), Oncogene, 25, 3123-3138.
[Kocanova 2006] Kocanova, S.; Hornakova, T.; Hritz, J.; Jancura, D.; Chorvat, D.; Mateasik, A.; Ulicny, J.; Refregiers, M.; Maurizot, J.C.; Miskovsky, P. Characterization of the interaction of hypericin with protein kinase C in U-87 MG human glioma cells (2006), Photochem. Photobiol., 82, 720-728.
[Baskar 2008] Baskar, R.; Balajee, A.S.; Geard, C.R.; Hande, M.P. Isoform-specific activation of protein kinase C in irradiated human fibroblasts and their bystander cells (2008), Int. J. Biochem. Cell Biol., 40, 125-134.
[Caunt 2008] Caunt, C.J.; Rivers, C.A.; Conway-Campbell, B.L.; Norman, M.R.; McArdle, C.A. Epidermal growth factor receptor and protein kinase C signaling to ERK2: Spatiotemporal regulation of ERK2 by dual specificity phosphatases (2008), J. Biol. Chem., 283, 6241-6252.
[Oh 2008] Oh, Y.; Herbst, R.S.; Burris, H.; Cleverly, A.; Musib, L.; Lahn, M.; Bepler, G. Enzastaurin, an oral serine/threonine kinase inhibitor, as second- or third-line therapy of non-small-cell lung cancer (2008), J. Clin. Oncol., 26, 1135-1141.
[Alfa Cisse 2008] Alfa Cisse, M.; Louis, K.; Braun, U.; Mari, B.; Leitges, M.; Slack, B.E.; Fisher, A.; Auberger, P.; Checler, F.; Vincent, B. Isoform-specific contribution of protein kinase C to prion processing (2008), Mol. Cell. Neurosci., 39, 400-410.
[Chahine 2008] Chahine, M.; Qu, Y.; Mancarella, S.; Boutjdir, M. Protein kinase C activation inhibits alpha1D L-type Ca channel: a single-channel analysis (2008), Pflugers Arch., 455, 913-919.
[Kang 2008] Kang, J.H.; Asai, D.; Yamada, S.; Toita, R.; Oishi, J.; Mori, T.; Niidome, T.; Katayama, Y. A short peptide is a protein kinase C (PKC) alpha-specific substrate (2008), Proteomics, 8, 2006-2011.
[Peng 2010] Peng, H.; Lewandrowski, U.; Mueller, B.; Sickmann, A.; Walz, G.; Wegierski, T. Identification of a protein kinase C-dependent phosphorylation site involved in sensitization of TRPV4 channel (2010), Biochem. Biophys. Res. Commun., 391, 1721-1725.
[Conner 2010] Conner, M.T.; Conner, A.C.; Brown, J.E.; Bill, R.M. Membrane trafficking of aquaporin 1 is mediated by protein kinase C via microtubules and regulated by tonicity (2010), Biochemistry, 49, 821-823.
[Deyev 2010] Deyev, I.E.; Petrenko, A.G. Regulation of CIRL-1 proteolysis and trafficking (2010), Biochimie, 92, 418-422.
[Freitas 2010] Freitas, M.; Porto, G.; Lima, J.L.; Fernandes, E. Zinc activates neutrophils oxidative burst (2010), Biometals, 23, 31-41.
[Jokinen 2010] Jokinen, J.; White, D.J.; Salmela, M.; Huhtala, M.; Kaepylae, J.; Sipilae, K.; Puranen, J.S.; Nissinen, L.; Kankaanpaeae, P.; Marjomaeki, V.; Hyypiae, T.; Johnson, M.S.; Heino, J. Molecular mechanism of alpha2beta1 integrin interaction with human echovirus 1 (2010), EMBO J., 29, 196-208.
[Martin 2010] Martin, P.; Pognonec, P. ERK and cell death: cadmium toxicity, sustained ERK activation and cell death (2010), FEBS J., 277, 39-46.
[Cai 2010] Cai, J.; Crotty, T.M.; Reichert, E.; Carraway, K.L.; Stafforini, D.M.; Topham, M.K. Diacylglycerol kinase (delta) and protein kinase Calpha modulate epidermal growth factor receptor abundance and degradation through ubiquitin-specific protease 8 (2010), J. Biol. Chem., 285, 6952-6959.
[Oyesanya 2010] Oyesanya, R.A.; Greenbaum, S.; Dang, D.; Lee, Z.; Mukherjee, A.; Wu, J.; Dent, P.; Fang, X. Differential requirement of the epidermal growth factor receptor for G protein-mediated activation of transcription factors by lysophosphatidic acid (2010), Mol. Cancer, 9, 8-8.
[Bruns 2010] Bruns, A.F.; Herbert, S.P.; Odell, A.F.; Jopling, H.M.; Hooper, N.M.; Zachary, I.C.; Walker, J.H.; Ponnambalam, S. Ligand-stimulated VEGFR2 signaling is regulated by co-ordinated trafficking and proteolysis (2010), Traffic, 11, 161-174.
[Toita 2012] Toita, R.; Mori, T.; Naritomi, Y.; Kang, J.H.; Shiosaki, S.; Niidome, T.; Katayama, Y. Fluorometric detection of protein kinase Calpha activity based on phosphorylation-induced dissociation of a polyion complex (2012), Anal. Biochem., 424, 130-136.
[Vijayakumar 2012] Vijayakumar, B.; Velmurugan, D. Designing of Protein Kinase C beta-II Inhibitors against Diabetic complications: Structure Based Drug Design, Induced Fit docking and analysis of active site conformational changes (2012), Bioinformation, 8, 568-573.
[Pavarotti 2012] Pavarotti, M.; Capmany, A.; Vitale, N.; Colombo, M.I.; Damiani, M.T. Rab11 is phosphorylated by classical and novel protein kinase C isoenzymes upon sustained phorbol ester activation (2012), Biol. Cell, 104, 102-115.
[Li 2011] Li, H.; Hong, Y.; Nukui, S.; Lou, J.; Johnson, S.; Scales, S.; Botrous, I.; Tompkins, E.; Yin, C.; Zhou, R.; He, M.; Jensen, J.; Bouzida, D.; Alton, G.; Lafontaine, J.; Grant, S. Identification of novel pyrrolopyrazoles as protein kinase C beta II inhibitors (2011), Bioorg. Med. Chem. Lett., 21, 584-587.
[van Eis 2011] van Eis, M.J.; Evenou, J.P.; Floersheim, P.; Gaul, C.; Cowan-Jacob, S.W.; Monovich, L.; Rummel, G.; Schuler, W.; Stark, W.; Strauss, A.; von Matt, A.; Vangrevelinghe, E.; Wagner, J.; Soldermann, N. 2,6-Naphthyridines as potent and selective inhibitors of the novel protein kinase C isozymes (2011), Bioorg. Med. Chem. Lett., 21, 7367-7372.
[Lee 2011] Lee, A. The role of atypical protein kinase C in CSF-1-dependent Erk activation and proliferation in myeloid progenitors and macrophages (2011), PLoS ONE, 6, e25580.
[Lopez-Sanchez 2013] Lopez-Sanchez, I.; Garcia-Marcos, M.; Mittal, Y.; Aznar, N.; Farquhar, M.G.; Ghosh, P. Protein kinase C-theta (PKCtheta) phosphorylates and inhibits the guanine exchange factor, GIV/Girdin (2013), Proc. Natl. Acad. Sci. USA, 110, 5510-5515.
[Van Wandelen 2013] Van Wandelen, L.; Van Ameijde, J.; Ismail-Ali, A.; Van Ufford, H.; Vijftigschild, L.; Beekman, J.; Martin, N.; Ruijtenbeek, R.; Liskamp, R. Cell-penetrating bisubstrate-based protein kinase C inhibitors (2013), ACS Chem. Biol., 8, 1479-1487.
[Lee 2016] Lee, Y.H.; Park, J.W.; Bae, Y.S. Regulation of protein kinase CK2 catalytic activity by protein kinase C and phospholipase D2 (2016), Biochimie, 121, 131-139.
[Sommese 2016] Sommese, R.; Sivaramakrishnan, S. Substrate affinity differentially influences protein kinase C regulation and inhibitor potency (2016), J. Biol. Chem., 291, 21963-21970.
[Ninsontia 2017] Ninsontia, C.; Phiboonchaiyanan, P.P.; Kiratipaiboon, C.; Chanvorachote, P. Zinc suppresses stem cell properties of lung cancer cells through protein kinase C-mediated beta-catenin degradation (2017), Am. J. Physiol. Cell Physiol., 312, C487-C499 .
[Meng 2019a] Meng, Z.; B hm, T.; Xu, P.; Henne-Bruns, D.; Peifer, C.; Witt, L.; Knippschild, U.; Bischof, J. Kinase activity of casein kinase 1 delta (CK1delta)is modulated by protein kinase C alpha (PKCalpha) by site-specific phosphorylation within the kinase domain of CK1delta (2019), Biochim. Biophys. Acta, 1867, 710-721 .
[Meng 2019b] Meng, Z.; Böhm, T.; Xu, P.; Henne-Bruns, D.; Peifer, C.; Witt, L.; Knippschild, U.; Bischof, J. Kinase activity of casein kinase 1 delta (CK1delta) is modulated by protein kinase Calpha (PKCalpha) by site-specific phosphorylation within the kinase domain of CK1delta (2019), Biochim. Biophys. Acta Proteins Proteom., 1867, 710-721 .
[Lee 2017] Lee, S.; Devamani, T.; Song, H.D.; Sandhu, M.; Larsen, A.; Sommese, R.; Jain, A.; Vaidehi, N.; Sivaramakrishnan, S. Distinct structural mechanisms determine substrate affinity and kinase activity of protein kinase Calpha (2017), J. Biol. Chem., 292, 16300-16309 .